DPH3 (DPH3, KTI11 homolog (S. cerevisiae))
Signalling relations curated in SPIKE. Organism: Homo sapiens.

- Interacts with: SERGEF (Y2H) [PMID 14980502, 17145710]